One subsystem of yeast-GEM, a genome-scale metabolic model of Saccharomyces cerevisiae S288C, version 9.1.1: 13 reactions and 10 genes.

reaction | equation | compartment | EC | gene rule | PMID
ATP phosphoribosyltransferase | ATP + PRPP → 5-phosphoribosyl-ATP + diphosphate | cytoplasm | 2.4.2.17 | HIS1 | -
phosphoribosyl-ATP pyrophosphatase | 5-phosphoribosyl-ATP + H2O → 1-(5-phosphoribosyl)-5'-AMP + diphosphate + H+ | cytoplasm | 1.1.1.23, 3.5.4.19, 3.6.1.31 | HIS4 | -
phosphoribosyl-AMP cyclohydrolase | 1-(5-phosphoribosyl)-5'-AMP + H2O → 1-(5-phospho-D-ribosyl)-5-[(5-phospho-D-ribosylamino)methylideneamino]imidazole-4-carboxamide | cytoplasm | 1.1.1.23, 3.5.4.19, 3.6.1.31 | HIS4 | 7049842
1-(5-phosphoribosyl)-5-[(5-phosphoribosylamino)methylideneamino)imidazole-4-carboxamide isomerase | 1-(5-phospho-D-ribosyl)-5-[(5-phospho-D-ribosylamino)methylideneamino]imidazole-4-carboxamide → 5-[(5-phospho-1-deoxy-D-ribulos-1-ylamino)methylideneamino]-1-(5-phospho-D-ribosyl)imidazole-4-carboxamide | cytoplasm | 5.3.1.16 | HIS6 | -
Imidazole-glycerol-3-phosphate synthase | 5-[(5-phospho-1-deoxy-D-ribulos-1-ylamino)methylideneamino]-1-(5-phospho-D-ribosyl)imidazole-4-carboxamide + L-glutamine → AICAR + D-erythro-1-(imidazol-4-yl)glycerol 3-phosphate + H+ + L-glutamate | cytoplasm | 2.4.2.-, 4.1.3.- | HIS7 | -
imidazoleglycerol-phosphate dehydratase | D-erythro-1-(imidazol-4-yl)glycerol 3-phosphate → 3-(imidazol-4-yl)-2-oxopropyl dihydrogen phosphate + H2O | cytoplasm | 4.2.1.19 | HIS3 | -
histidinol-phosphate transaminase | 3-(imidazol-4-yl)-2-oxopropyl dihydrogen phosphate + L-glutamate → 2-oxoglutarate + L-histidinol phosphate | cytoplasm | 2.6.1.9 | HIS5 | -
histidinol-phosphatase | H2O + L-histidinol phosphate → L-histidinol + phosphate | cytoplasm | 3.1.3.15 | HIS2 | -
histidinol dehydrogenase | H2O + L-histidinol + 2 NAD → 3 H+ + L-histidine + 2 NADH | cytoplasm | 1.1.1.23, 3.5.4.19, 3.6.1.31 | HIS4 | -
hnRNP arginine N-methyltransferase | L-histidine + S-adenosyl-L-methionine → H+ + N(pros)-methyl-L-histidine + S-adenosyl-L-homocysteine | cytoplasm | 2.1.1.- | HMT1 | 8647869
S-adenosyl-L-methionine:carnosine N-methyltransferase | S-adenosyl-L-methionine + carnosine ⇌ H+ + S-adenosyl-L-homocysteine + anserine | cytoplasm | 2.1.1.22 | YNL092W | -
raffinose invertase | H2O + raffinose → D-fructose + melibiose | extracellular | - | - | 4967422
Imidazole acetaldehyde:NAD+ oxidoreductase | H2O + NAD + Imidazole-4-acetaldehyde ⇌ 2 H+ + NADH + Imidazole-4-acetate | cytoplasm | 1.2.1.3 | HFD1 | -

Subsystem: Histidine metabolism